Reaction: 1,2-Diacyl-sn-glycerol(20:5(5Z,8Z,11Z,14Z,17Z)/20:5(5Z,8Z,11Z,14Z,17Z)) + Digalactosyl-diacylglycerol(20:5(5Z,8Z,11Z,14Z,17Z)/20:5(5Z,8Z,11Z,14Z,17Z)) = 2 1,2-Diacyl-3-O-galactosyl-sn-glycerol(20:5(5Z,8Z,11Z,14Z,17Z)/20:5(5Z,8Z,11Z,14Z,17Z))
Not balanced or not checked.

The same reaction in each source database:
- BiGG: 1,2-Diacyl-sn-glycerol(20:5(5Z,8Z,11Z,14Z,17Z)/20:5(5Z,8Z,11Z,14Z,17Z)) + Digalactosyl-diacylglycerol(20:5(5Z,8Z,11Z,14Z,17Z)/20:5(5Z,8Z,11Z,14Z,17Z)) = 2 1,2-Diacyl-3-O-galactosyl-sn-glycerol(20:5(5Z,8Z,11Z,14Z,17Z)/20:5(5Z,8Z,11Z,14Z,17Z))

Names: Galactolipid galactosyltransferase(20:5(5Z,8Z,11Z,14Z,17Z)/20:5(5Z,8Z,11Z,14Z,17Z))

Source identifiers: BiGG GGGT_EPA_EPA_1_c
MetaNetX MNXR157567
